Reaction: Acetyl-CoA + Deacetylvindoline <-> Coenzyme A + Vindoline (SABIO-RK)
Pathways: Biosynthesis of secondary metabolites; Indole alkaloid biosynthesis
KEGG Reaction: R03230
MetaNetX Reaction: MNXR148064
Rhea Reaction: 24496
MetaCyc Reaction: 2.3.1.107-RXN

Catharanthus roseus: deacetylvindoline O-acetyltransferase (EC 2.3.1.107), DAT (Q9ZTK5). Source: Purification and characterization of acetylcoenzyme A: deacetylvindoline 4-O-acetyltransferase from Catharanthus roseus (PMID 2350183).
  Acetyl-CoA + Deacetylvindoline => Vindoline + Coenzyme A; tissue leaf; rate law Michaelis-Menten; pH 7.6, 30 °C; concentration(Acetyl-CoA) 3.4e-06 to 7.41e-05 M, Vmax 1.26e-05 mol s^-1 g^-1, concentration(Deacetylvindoline) 1.8e-05 M, Km(Acetyl-CoA) 6.5e-06 M, concentration(unknown compound) 0.00012 mg/ml
  Deacetylvindoline + Acetyl-CoA => Vindoline + Coenzyme A; tissue leaf; rate law Michaelis-Menten; pH 7.6, 30 °C; concentration(Deacetylvindoline) 3.8e-07 to 1.8e-05 M, Km(Deacetylvindoline) 1.3e-06 M, concentration(Acetyl-CoA) 3.7e-05 M, concentration(unknown compound) 0.00012 mg/ml, Vmax 1.01e-05 mol s^-1 g^-1
  Acetyl-CoA + Deacetylvindoline => Vindoline + Coenzyme A; tissue leaf; inhibited by Tabersonine
  Deacetylvindoline + Acetyl-CoA => Coenzyme A + Vindoline; tissue leaf